Kinase: Ephb3 (Eph receptor B3)
Species: Mus musculus
Database: PhosphoSitePlus kinase-substrate dataset
Notation: residue and position, then seven residues on each side, with modifiable residues in lower case

Substrates (1):
- L1cam (L1 cell adhesion molecule): Y1232 DGsFIGQySGKKEKE in Bravo_FIGEY (in vivo)
